Uric Acid (part 1 of 2)
Mus musculus, Comparative Toxicogenomics Database, MeSH D014527

Uric Acid results in decreased expression of mRNA:
- Brca1, Ccnb1, Ccnd1, Ogg1, Polb, Prim1, Rad51, Rfc3, Rfc4, Ttk, Tyms, Xrcc1 (PMID 23619996)
- Cyp8b1, Hadha (PMID 33749747)
- Aplnr (PMID 30710622)

Uric Acid results in increased expression of mRNA:
- Ace, Agt, Agtr1a, Agtr2 (PMID 30710622)
- Fn1, Il6, Keap1 (PMID 39222901)
- Alpk1, Il1b (PMID 27542954)
- Tnf (PMID 33749747)

Uric Acid results in increased expression of protein:
- Cat, Prdx1 (PMID 23619996)
- Il1b (PMID 27542954)
- Tnf (PMID 39222901)

Uric Acid results in increased phosphorylation of protein:
- Atr, H2ax, Trp53 (PMID 23619996)

Uric Acid results in increased expression of protein modified form:
- Agt (PMID 30710622)

Uric Acid results in increased cleavage of protein:
- Casp1 (PMID 18403674)

Uric Acid results in decreased activity of protein:
- Cat (PMID 30710622)

Uric Acid results in increased secretion of protein:
- Il1b (PMID 18403674)

Interactions in context:
- [1-Naphthylisothiocyanate co-treated with Uric Acid] results in increased expression of ABCB11 mRNA (PMID 33749747)
- [1-Naphthylisothiocyanate co-treated with Uric Acid] results in increased expression of ABCC2 mRNA (PMID 33749747)
- [1-Naphthylisothiocyanate co-treated with Uric Acid] results in increased expression of ABCC3 mRNA (PMID 33749747)
- Uric Acid promotes the reaction [1-Naphthylisothiocyanate results in increased expression of ABCC3 mRNA] (PMID 33749747)
- APLN protein modified form inhibits the reaction [Uric Acid results in increased expression of ACE mRNA] (PMID 30710622)
- [1-Naphthylisothiocyanate co-treated with Uric Acid] results in decreased expression of ACOX1 mRNA (PMID 33749747)
- APLN protein modified form inhibits the reaction [Uric Acid results in increased expression of AGT mRNA] (PMID 30710622)
- APLN protein modified form inhibits the reaction [Uric Acid results in increased expression of AGT protein modified form] (PMID 30710622)
- APLN protein modified form inhibits the reaction [Uric Acid results in increased expression of AGTR1A mRNA] (PMID 30710622)
- APLN protein modified form inhibits the reaction [Uric Acid results in increased expression of AGTR2 mRNA] (PMID 30710622)
- APLN protein modified form inhibits the reaction [Uric Acid results in decreased activity of CAT protein] (PMID 30710622)
- APLN protein modified form inhibits the reaction [Uric Acid results in decreased expression of APLNR mRNA] (PMID 30710622)
- [APP protein mutant form co-treated with PSEN1 protein mutant form] results in decreased abundance of Uric Acid (PMID 39172838)
- PF-06840003 inhibits the reaction [[APP protein mutant form co-treated with PSEN1 protein mutant form] results in decreased abundance of Uric Acid] (PMID 39172838)
- NLRP3 gene mutant form inhibits the reaction [Uric Acid results in increased phosphorylation of ATR protein] (PMID 23619996)
- NLRP3 gene mutant form inhibits the reaction [Uric Acid results in decreased expression of BRCA1 mRNA] (PMID 23619996)
- CASP1 gene mutant form inhibits the reaction [Uric Acid results in increased phosphorylation of H2AX protein] (PMID 23619996)
- diallyl trisulfide inhibits the reaction [[Lipopolysaccharides co-treated with Uric Acid] promotes the reaction [PYCARD protein binds to CASP1 protein binds to IL1B protein binds to NLRP3 protein]] (PMID 36796188)
- diallyl trisulfide inhibits the reaction [[Lipopolysaccharides co-treated with Uric Acid] results in increased secretion of CASP1 protein] (PMID 36796188)
- leojaponin inhibits the reaction [[Lipopolysaccharides co-treated with Uric Acid] results in increased cleavage of and results in increased activity of CASP1 protein] (PMID 34118343)
- leojaponin inhibits the reaction [Uric Acid results in increased cleavage of and results in increased activity of CASP1 protein] (PMID 34118343)
- [lipopolysaccharide, Escherichia coli O111 B4 co-treated with Uric Acid] results in increased cleavage of CASP1 protein (PMID 36577999)
- [Lipopolysaccharides co-treated with Uric Acid] promotes the reaction [PYCARD protein binds to CASP1 protein binds to IL1B protein binds to NLRP3 protein] (PMID 36796188)
- [Lipopolysaccharides co-treated with Uric Acid] results in increased activity of CASP1 protein (PMID 23430110)
- [Lipopolysaccharides co-treated with Uric Acid] results in increased cleavage of and results in increased activity of CASP1 protein (PMID 34118343)
- [Lipopolysaccharides co-treated with Uric Acid] results in increased cleavage of CASP1 protein (PMID 18604214)
- [Lipopolysaccharides co-treated with Uric Acid] results in increased secretion of CASP1 protein (PMID 36796188)
- lonidamine inhibits the reaction [[lipopolysaccharide, Escherichia coli O111 B4 co-treated with Uric Acid] results in increased cleavage of CASP1 protein] (PMID 36577999)
- NLRP3 protein affects the reaction [[Lipopolysaccharides co-treated with Uric Acid] results in increased cleavage of CASP1 protein] (PMID 18604214)
- NLRP3 protein affects the reaction [Uric Acid results in increased cleavage of CASP1 protein] (PMID 18403674)
- PYCARD protein affects the reaction [[Lipopolysaccharides co-treated with Uric Acid] results in increased cleavage of CASP1 protein] (PMID 18604214)
- PYCARD protein affects the reaction [Uric Acid results in increased cleavage of CASP1 protein] (PMID 18403674)
- Silicon Dioxide analog inhibits the reaction [Uric Acid results in increased cleavage of CASP1 protein] (PMID 18403674)
- [Uric Acid affects the susceptibility to [Air Pollutants results in increased abundance of Particulate Matter]] which results in increased activity of CASP1 protein (PMID 37062408)
- Uric Acid results in increased cleavage of and results in increased activity of CASP1 protein (PMID 34118343)
- NLRP3 gene mutant form inhibits the reaction [Uric Acid results in decreased expression of CCNB1 mRNA] (PMID 23619996)
- NLRP3 gene mutant form inhibits the reaction [Uric Acid results in decreased expression of CCND1 mRNA] (PMID 23619996)
- [Lipopolysaccharides co-treated with Uric Acid] results in increased secretion of CTSB protein (PMID 18604214)
- CYBA protein affects the reaction [Uric Acid results in increased secretion of IL1B protein] (PMID 18403674)
- [1-Naphthylisothiocyanate co-treated with Uric Acid] results in increased expression of CYP3A11 mRNA (PMID 33749747)
- [1-Naphthylisothiocyanate co-treated with Uric Acid] results in decreased expression of CYP7A1 mRNA (PMID 33749747)
- [1-Naphthylisothiocyanate co-treated with Uric Acid] results in decreased expression of CYP8B1 mRNA (PMID 33749747)
- salinomycin inhibits the reaction [Uric Acid results in increased expression of FN1 mRNA] (PMID 39222901)
- [1-Naphthylisothiocyanate co-treated with Uric Acid] results in increased expression of GPX2 mRNA (PMID 33749747)
- [lipopolysaccharide, Escherichia coli O111 B4 co-treated with Uric Acid] results in increased cleavage of GSDMD protein (PMID 36577999)
- lonidamine inhibits the reaction [[lipopolysaccharide, Escherichia coli O111 B4 co-treated with Uric Acid] results in increased cleavage of GSDMD protein] (PMID 36577999)
- [1-Naphthylisothiocyanate co-treated with Uric Acid] results in increased expression of GSTA2 mRNA (PMID 33749747)
- [1-Naphthylisothiocyanate co-treated with Uric Acid] results in increased expression of GSTM3 mRNA (PMID 33749747)
- NLRP3 gene mutant form inhibits the reaction [Uric Acid results in increased phosphorylation of H2AX protein] (PMID 23619996)
- [1-Naphthylisothiocyanate co-treated with Uric Acid] results in decreased expression of HADHA mRNA (PMID 33749747)
- diallyl trisulfide inhibits the reaction [[Lipopolysaccharides co-treated with Uric Acid] results in increased expression of HIF1A mRNA] (PMID 36796188)
- [Lipopolysaccharides co-treated with Uric Acid] results in increased expression of HIF1A mRNA (PMID 36796188)
- acetovanillone inhibits the reaction [[Lipopolysaccharides co-treated with Uric Acid] results in increased secretion of IL1B protein] (PMID 36796188)
- benzyloxycarbonyl-valyl-alanyl-aspartic acid analog inhibits the reaction [Uric Acid results in increased secretion of IL1B protein] (PMID 18403674)
- Chloroquine inhibits the reaction [Uric Acid results in increased secretion of IL1B protein] (PMID 21051542)
- Chlorquinaldol inhibits the reaction [[Lipopolysaccharides co-treated with Uric Acid] results in increased secretion of IL1B protein] (PMID 36002070)
- Cytochalasin D inhibits the reaction [[Lipopolysaccharides co-treated with Uric Acid] results in increased cleavage of and results in increased secretion of IL1B protein] (PMID 18604214)
- diallyl disulfide inhibits the reaction [[Lipopolysaccharides co-treated with Uric Acid] results in increased secretion of IL1B protein] (PMID 36796188)
- diallyl trisulfide inhibits the reaction [[Lipopolysaccharides co-treated with Uric Acid] results in increased expression of and results in increased secretion of IL1B protein] (PMID 36796188)
- diallyl trisulfide inhibits the reaction [[Lipopolysaccharides co-treated with Uric Acid] results in increased expression of IL1B mRNA] (PMID 36796188)
- leojaponin inhibits the reaction [[Lipopolysaccharides co-treated with Uric Acid] results in increased secretion of IL1B protein] (PMID 34118343)
- leojaponin inhibits the reaction [[Nigericin co-treated with Uric Acid] results in increased secretion of IL1B protein] (PMID 34118343)
- leojaponin inhibits the reaction [Uric Acid results in increased secretion of IL1B protein] (PMID 34118343)
- [lipopolysaccharide, Escherichia coli O111 B4 co-treated with Uric Acid] results in increased secretion of IL1B protein (PMID 36577999)
- [Lipopolysaccharides co-treated with Uric Acid] results in increased expression of and results in increased activity of and results in increased secretion of IL1B protein (PMID 23430110)
- [Lipopolysaccharides co-treated with Uric Acid] results in increased expression of and results in increased secretion of IL1B protein (PMID 36796188)
- [Lipopolysaccharides co-treated with Uric Acid] results in increased expression of IL1B mRNA (PMID 36796188)
- [Lipopolysaccharides co-treated with Uric Acid] results in increased secretion of and results in increased cleavage of IL1B protein (PMID 18604214)
- [Lipopolysaccharides co-treated with Uric Acid] results in increased secretion of IL1B protein (PMID 24158569, 34118343, 36002070)
- lonidamine inhibits the reaction [[lipopolysaccharide, Escherichia coli O111 B4 co-treated with Uric Acid] results in increased secretion of IL1B protein] (PMID 36577999)
- NLRP3 protein affects the reaction [[Lipopolysaccharides co-treated with Uric Acid] results in increased secretion of and results in increased cleavage of IL1B protein] (PMID 18604214)
- NLRP3 protein affects the reaction [Uric Acid results in increased secretion of IL1B protein] (PMID 18403674)
- PML protein promotes the reaction [[Lipopolysaccharides co-treated with Uric Acid] results in increased expression of IL1B protein] (PMID 23430110)
- PML protein promotes the reaction [[Lipopolysaccharides co-treated with Uric Acid] results in increased secretion of IL1B protein] (PMID 23430110)
- PYCARD protein affects the reaction [[Lipopolysaccharides co-treated with Uric Acid] results in increased secretion of and results in increased cleavage of IL1B protein] (PMID 18604214)
- PYCARD protein affects the reaction [Uric Acid results in increased secretion of IL1B protein] (PMID 18403674)
- salinomycin inhibits the reaction [Uric Acid results in increased expression of IL1B mRNA] (PMID 39222901)
- salinomycin inhibits the reaction [Uric Acid results in increased expression of IL1B protein] (PMID 39222901)
- TXN protein affects the reaction [Uric Acid results in increased secretion of IL1B protein] (PMID 18403674)
- UOX protein inhibits the reaction [[Lipopolysaccharides co-treated with Uric Acid] results in increased secretion of IL1B protein] (PMID 24158569)
- Uric Acid inhibits the reaction [1-Naphthylisothiocyanate results in increased expression of IL1B mRNA] (PMID 33749747)
- salinomycin inhibits the reaction [Uric Acid results in increased expression of IL6 mRNA] (PMID 39222901)
- Uric Acid inhibits the reaction [1-Naphthylisothiocyanate results in increased expression of IL6 mRNA] (PMID 33749747)
- Uric Acid inhibits the reaction [1-Naphthylisothiocyanate results in increased expression of IL6 protein] (PMID 33749747)
- salinomycin inhibits the reaction [Uric Acid results in increased expression of KEAP1 mRNA] (PMID 39222901)
- LEPR gene mutant form results in increased abundance of Uric Acid (PMID 36066211)
- swietenine inhibits the reaction [LEPR gene mutant form results in increased abundance of Uric Acid] (PMID 36066211)
- Uric Acid inhibits the reaction [1-Naphthylisothiocyanate results in increased activity of MPO protein] (PMID 33749747)
- salinomycin inhibits the reaction [Uric Acid results in decreased expression of and results in decreased phosphorylation of NFE2L2 protein] (PMID 39222901)
- Uric Acid results in decreased expression of and results in decreased phosphorylation of NFE2L2 protein (PMID 39222901)
- diallyl trisulfide inhibits the reaction [[Lipopolysaccharides co-treated with Uric Acid] affects the localization of NLRP3 protein] (PMID 36796188)
- [Lipopolysaccharides co-treated with Uric Acid] affects the localization of NLRP3 protein (PMID 36796188)
- NLRP3 gene mutant form inhibits the reaction [Uric Acid results in decreased expression of OGG1 mRNA] (PMID 23619996)
- NLRP3 gene mutant form inhibits the reaction [Uric Acid results in decreased expression of POLB mRNA] (PMID 23619996)
- NLRP3 gene mutant form inhibits the reaction [Uric Acid results in decreased expression of PRIM1 mRNA] (PMID 23619996)
- NLRP3 gene mutant form inhibits the reaction [Uric Acid results in decreased expression of RAD51 mRNA] (PMID 23619996)
- NLRP3 gene mutant form inhibits the reaction [Uric Acid results in decreased expression of RFC3 mRNA] (PMID 23619996)
- NLRP3 gene mutant form inhibits the reaction [Uric Acid results in decreased expression of RFC4 mRNA] (PMID 23619996)
- NLRP3 gene mutant form inhibits the reaction [Uric Acid results in decreased expression of TTK mRNA] (PMID 23619996)
- NLRP3 gene mutant form inhibits the reaction [Uric Acid results in decreased expression of TYMS mRNA] (PMID 23619996)
- NLRP3 gene mutant form inhibits the reaction [Uric Acid results in decreased expression of XRCC1 mRNA] (PMID 23619996)
- NLRP3 gene mutant form results in decreased susceptibility to Uric Acid (PMID 23619996)
- Uric Acid inhibits the reaction [1-Naphthylisothiocyanate results in increased expression of NOS2 mRNA] (PMID 33749747)
- NOS3 gene mutant form results in increased abundance of Uric Acid (PMID 12947532)
- diallyl trisulfide inhibits the reaction [[Lipopolysaccharides co-treated with Uric Acid] results in increased expression of NOX3 mRNA] (PMID 36796188)
- diallyl trisulfide inhibits the reaction [[Lipopolysaccharides co-treated with Uric Acid] results in increased expression of NOX3 protein] (PMID 36796188)
- [Lipopolysaccharides co-treated with Uric Acid] results in increased expression of NOX3 mRNA (PMID 36796188)
- [Lipopolysaccharides co-treated with Uric Acid] results in increased expression of NOX3 protein (PMID 36796188)
- diallyl trisulfide inhibits the reaction [[Lipopolysaccharides co-treated with Uric Acid] results in increased expression of NOX4 mRNA] (PMID 36796188)
- diallyl trisulfide inhibits the reaction [[Lipopolysaccharides co-treated with Uric Acid] results in increased expression of NOX4 protein] (PMID 36796188)
- [Lipopolysaccharides co-treated with Uric Acid] results in increased expression of NOX4 mRNA (PMID 36796188)
- [Lipopolysaccharides co-treated with Uric Acid] results in increased expression of NOX4 protein (PMID 36796188)
- [1-Naphthylisothiocyanate co-treated with Uric Acid] results in increased expression of NQO1 mRNA (PMID 33749747)
- [1-Naphthylisothiocyanate co-treated with Uric Acid] results in increased expression of NR0B2 mRNA (PMID 33749747)
- Uric Acid promotes the reaction [Lipopolysaccharides results in increased expression of PML protein] (PMID 23430110)
- [1-Naphthylisothiocyanate co-treated with Uric Acid] results in decreased expression of PPARA protein (PMID 33749747)
- diallyl trisulfide inhibits the reaction [[Lipopolysaccharides co-treated with Uric Acid] promotes the reaction [PYCARD protein binds to PYCARD protein]] (PMID 36796188)
- [Lipopolysaccharides co-treated with Uric Acid] promotes the reaction [PYCARD protein binds to PYCARD protein] (PMID 36796188)
- Uric Acid inhibits the reaction [1-Naphthylisothiocyanate results in increased phosphorylation of RELA protein] (PMID 33749747)
- Uric Acid inhibits the reaction [1-Naphthylisothiocyanate results in decreased expression of SLC10A1 mRNA] (PMID 33749747)
- Benzbromarone inhibits the reaction [SLC22A12 protein affects the transport of Uric Acid] (PMID 14747372)
- gluconic acid promotes the reaction [SLC22A12 protein affects the transport of Uric Acid] (PMID 14747372)
- Lactic Acid affects the reaction [SLC22A12 protein affects the transport of Uric Acid] (PMID 14747372)
- Probenecid inhibits the reaction [SLC22A12 protein affects the transport of Uric Acid] (PMID 14747372)
- pyrazinoic acid promotes the reaction [SLC22A12 protein affects the transport of Uric Acid] (PMID 14747372)
- SLC22A12 protein affects the transport of Uric Acid (PMID 14747372)
- SLC22A12 protein results in increased export of Uric Acid (PMID 15284287)
- Uric Acid inhibits the reaction [SLC22A20 protein results in increased uptake of estrone sulfate] (PMID 16478971)
- SLC22A6 protein affects the secretion of Uric Acid (PMID 19605544)
- Benzbromarone inhibits the reaction [SLC2A9 protein results in increased uptake of Uric Acid] (PMID 19587147)
- Losartan inhibits the reaction [SLC2A9 protein results in increased uptake of Uric Acid] (PMID 19587147)
- Phloretin inhibits the reaction [SLC2A9 protein results in increased uptake of Uric Acid] (PMID 19587147)
- SLC2A9 protein alternative form affects the transport of Uric Acid (PMID 19587147)
- [1-Naphthylisothiocyanate co-treated with Uric Acid] results in increased expression of SLC51B mRNA (PMID 33749747)
- [1-Naphthylisothiocyanate co-treated with Uric Acid] results in decreased expression of SLCO1B2 mRNA (PMID 33749747)
- Uric Acid inhibits the reaction [lipopolysaccharide, Escherichia coli O111 B4 results in decreased expression of SOD2 protein] (PMID 21767162)
- diallyl trisulfide inhibits the reaction [[Lipopolysaccharides co-treated with Uric Acid] results in increased expression of SQSTM1 protein] (PMID 36796188)
- [Lipopolysaccharides co-treated with Uric Acid] results in increased expression of SQSTM1 protein (PMID 36796188)
- salinomycin inhibits the reaction [Uric Acid results in increased expression of TNF mRNA] (PMID 39222901)
- salinomycin inhibits the reaction [Uric Acid results in increased expression of TNF protein] (PMID 39222901)
- Uric Acid inhibits the reaction [1-Naphthylisothiocyanate results in increased expression of TNF mRNA] (PMID 33749747)
- Uric Acid inhibits the reaction [1-Naphthylisothiocyanate results in increased expression of TNF protein] (PMID 33749747)
- [1-Naphthylisothiocyanate co-treated with Uric Acid] results in increased expression of XDH mRNA (PMID 33749747)
- [bisphenol A results in increased activity of XDH protein] which results in increased chemical synthesis of Uric Acid (PMID 31574244)
- caffeic acid inhibits the reaction [Tetradecanoylphorbol Acetate promotes the reaction [XDH protein results in increased chemical synthesis of Uric Acid]] (PMID 22036979)
- diallyl trisulfide inhibits the reaction [[Lipopolysaccharides co-treated with Uric Acid] results in increased secretion of and results in increased activity of XDH protein] (PMID 36796188)
- [Lipopolysaccharides co-treated with Uric Acid] results in increased secretion of and results in increased activity of XDH protein (PMID 36796188)
- Tetradecanoylphorbol Acetate promotes the reaction [XDH protein results in increased chemical synthesis of Uric Acid] (PMID 22036979)
- XDH protein results in increased chemical synthesis of Uric Acid (PMID 22036979)

Effects on cell and tissue processes:
- 3-methyladenine inhibits the reaction [[Lipopolysaccharides co-treated with Uric Acid] results in increased autophagosome assembly], in RAW 264.7 Cells (PMID 36796188)
- diallyl trisulfide inhibits the reaction [[Lipopolysaccharides co-treated with Uric Acid] results in increased autophagosome assembly], in RAW 264.7 Cells (PMID 36796188)
- [Lipopolysaccharides co-treated with Uric Acid] results in increased autophagosome assembly, in RAW 264.7 Cells (PMID 36796188)
- Uric Acid inhibits the reaction [TNF protein results in increased cell-cell adhesion], in Cerebral Cortex, Endothelial Cells, Cell Line, Transformed (PMID 19330446)
- NLRP3 gene mutant form promotes the reaction [Uric Acid results in increased cell death], in Dendritic Cells (PMID 23619996)
- Uric Acid results in increased cell death, in Dendritic Cells (PMID 23619996)
- [2-(1,3-benzodioxol-5-yl)-N-(5-methyl-4-(1-(2-methylbenzoyl)-2,3-dihydroindol-5-yl)-1,3-thiazol-2-yl)acetamide co-treated with salinomycin co-treated with Uric Acid] results in decreased cellular metabolic process, in Kidney Tubules, Epithelial Cells (PMID 39222901)
- [2-(1,3-benzodioxol-5-yl)-N-(5-methyl-4-(1-(2-methylbenzoyl)-2,3-dihydroindol-5-yl)-1,3-thiazol-2-yl)acetamide co-treated with Uric Acid] results in decreased cellular metabolic process, in Kidney Tubules, Epithelial Cells (PMID 39222901)
